Reaction: dTDP-D-mycaminose + Tylactone <-> dTDP + 5-O-beta-D-Mycaminosyltylactone (SABIO-RK)